Ubiquinone and other terpenoid-quinone biosynthesis in Saccharomyces cerevisiae S288C
Subsystem of Dikicioglu2018 - Genome-scale metabolic model of Saccharomyces cerevisiae including comprehensive iron metabolism network (BioModels MODEL1709260000), a genome-scale metabolic model of Saccharomyces cerevisiae S288C. It holds 11 reactions and 13 genes.
The model assigns no subsystems; reactions are grouped by the KEGG pathway of their KEGG reaction, so a group may be only a fragment of its pathway.

1. 3-hexaprenyl-4,5-dihydroxybenzoate hydroxylase (r_0043)
   3-hexaprenyl-4-hydroxybenzoic acid + 0.5 oxygen => 3-hexaprenyl-4,5-dihydroxybenzoic acid  (cytoplasm)
   Evidence: PMID 15792955

2. 4-hydroxybenzoate formation (r_0070)
   4-hydroxybenzoyl-CoA + H2O => 4-hydroxybenzoate + CoA + H+  (mitochondrion)
   Evidence: PMID 11583838

3. hydroxybenzoate octaprenyltransferase (r_0555)
   4-hydroxybenzoate + hexaprenyl diphosphate => 3-hexaprenyl-4-hydroxybenzoic acid + diphosphate  (mitochondrion)
   Genes: COQ2

4. CAAX farnesyltransferase (r_0249)
   4-hydroxybenzoate + nonaprenyl diphosphate <=> diphosphate + 2 H+ + nonaprenyl 4-hydroxybenzoate  (cytoplasm)
   Genes: RAM1 and RAM2
   Evidence: PMID 1763050

5. S-adenosyl-L-methionine:3-hexaprenyl-4,5-dihydroxylate O-methyltransferase (r_0985)
   3-hexaprenyl-4,5-dihydroxybenzoic acid + S-adenosyl-L-methionine => 3-hexaprenyl-4-hydroxy-5-methoxybenzoic acid + H+ + S-adenosyl-L-homocysteine  (mitochondrion)
   Genes: COQ4 and COQ8 and COQ6 and COQ9 and COQ5 and COQ3 and CAT5
   Evidence: PMID 15792955

6. 3-hexaprenyl-4-hydroxy-5-methoxybenzoate decarboxylase (r_0044)
   3-hexaprenyl-4-hydroxy-5-methoxybenzoic acid + H+ => 2-hexaprenyl-6-methoxyphenol + CO2  (mitochondrion)
   Evidence: PMID 15792955

7. 2-hexaprenyl-6-methoxyphenol monooxygenase (r_0022)
   2-hexaprenyl-6-methoxyphenol + oxygen => 2-hexaprenyl-6-methoxy-1,4-benzoquinone + H2O  (mitochondrion)
   Genes: COQ4 and COQ8 and COQ6 and COQ9 and COQ5 and COQ3 and CAT5
   Evidence: PMID 15792955

8. 2-hexaprenyl-6-methoxy-1,4-benzoquinone methyltransferase (r_0021)
   2-hexaprenyl-6-methoxy-1,4-benzoquinone + S-adenosyl-L-methionine => 2-hexaprenyl-6-methoxy-3-methyl-1,4-benzoquinone + H+ + S-adenosyl-L-homocysteine  (mitochondrion)
   Genes: COQ4 and COQ8 and COQ6 and COQ9 and COQ5 and COQ3 and CAT5
   Evidence: PMID 15792955

9. tyrosine transaminase (r_1063)
   3-(4-hydroxyphenyl)pyruvate + L-glutamate <=> 2-oxoglutarate + L-tyrosine  (cytoplasm)
   Genes: ARO8
   Evidence: PMID 9491082, 9491083

10. tyrosine transaminase (r_2119)
   3-(4-hydroxyphenyl)pyruvate + L-alanine <=> pyruvate + L-tyrosine  (cytoplasm)
   Genes: ARO9
   Evidence: PMID 9491082, 9491083

11. tyrosine transaminase (r_1065)
   3-(4-hydroxyphenyl)pyruvate + L-glutamate => 2-oxoglutarate + L-tyrosine  (peroxisome)
   Genes: AAT2

Genes: COQ4, COQ8, COQ6, COQ9, COQ5, COQ3, CAT5, RAM1, RAM2, COQ2, ARO8, AAT2, ARO9